4'-methoxy, 2,6,7-trihydroxyisoflavone (cpd28838) in ModelSEED biochemistry

formula C16H14O6, charge 0, mass 302.283

Formed in:
- S-Adenosyl-L-methionine + 4',2,6,7-tetrahydroxyisoflavone <=> S-Adenosyl-homocysteine + H+ + 4'-methoxy, 2,6,7-trihydroxyisoflavone (rxn28821, EC 2.1.1.-)
Consumed in:
- 4'-methoxy, 2,6,7-trihydroxyisoflavone <=> 4'-methoxy, 6,7-dihydroxyisoflavone (rxn28822, EC 4.2.1.-)